A lipid-related gene of Arabidopsis thaliana (LIPID MAPS Proteome Database).

GO function: phosphatidylinositol binding (IEA)
Domains: Phox homologous domain; Spectrin/alpha-actinin

Together, these records describe AT4G32160, Phox (PX) domain-containing protein (Arabidopsis thaliana).